# BRACO-19
KEGG compound C20202
Also called: 9-[4-(N,N-Dimethylamino)phenylamino]-3,6-bis (3-pyrrolodino-propionamido) acridine

Properties
* Formula: C35H43N7O2
* Exact mass: 593.3478
* Mol weight: 593.76

Cross-references
* PubChem: 163311945
* PDB-CCD: BRA[PDBj]
